Inorganic Ion Transport and Metabolism in Escherichia coli str. K-12 substr. MG1655
Subsystem of iML1515, a genome-scale metabolic model of Escherichia coli str. K-12 substr. MG1655. It holds 118 reactions and 86 genes.

1. Hydrogen sulfide oxidation (H2SO)
   Hydrogen sulfide + 2 O2 => 2 H+ + Sulfate  (cytosol)
   MetaNetX MNXR100493

2. Sulfate transport via ABC system (periplasm) (SULabcpp), EC 3.6.3.25
   ATP [cytosol] + H2O [cytosol] + Sulfate [periplasm] => ADP [cytosol] + H+ [cytosol] + Phosphate [cytosol] + Sulfate [cytosol]
   Genes: (cysW [b2423] and cysU [b2424] and cysA [b2422] and cysP [b2425]) or (modB [b0764] and modC [b0765] and modA [b0763]) or (cysA [b2422] and cysW [b2423] and cysU [b2424] and sbp [b3917])
   Rhea 10192, 10193; MetaNetX MNXR104655

3. Thiosulfate transport via ABC system (periplasm) (TSULabcpp), EC 3.6.3.25
   ATP [cytosol] + H2O [cytosol] + Thiosulfate [periplasm] => ADP [cytosol] + H+ [cytosol] + Phosphate [cytosol] + Thiosulfate [cytosol]
   Genes: (cysW [b2423] and cysA [b2422] and cysU [b2424] and sbp [b3917]) or (cysA [b2422] and cysP [b2425] and cysU [b2424] and cysW [b2423])
   Rhea 29872, 29873; MetaNetX MNXR104964

4. O2 transport via diffusion (periplasm) (O2tpp)
   O2 [periplasm] <=> O2 [cytosol]
   Genes: none (spontaneous)
   MetaNetX MNXR102090

5. FMNH2-dependent monooxygenase (FDMO), EC 1.14.14.5
   Reduced FMN + Isethionic acid + O2 => FMN + Glycolaldehyde + H2O + H+ + Sulfite  (cytosol)
   Genes: ssuD [b0935]
   Rhea 29718, 29715; MetaNetX MNXR99485

6. Ferroxamine transport via ABC system (periplasm) (FEOXAMabcpp)
   ATP [cytosol] + Generic ferrioxamine-Fe-III [periplasm] + H2O [cytosol] => ADP [cytosol] + Generic ferrioxamine-Fe-III [cytosol] + H+ [cytosol] + Phosphate [cytosol]
   Genes: fhuD [b0152] and fhuB [b0153] and fhuC [b0151]
   MetaNetX MNXR143100

7. Ferroxamine reductase (FEOXAMR1)
   FADH2 + 2 Generic ferrioxamine-Fe-III => FAD + 2 Fe2+ + 2 Ferroxamine minus Fe(3) + 2 H+  (cytosol)
   Genes: fhuF [b4367]
   MetaNetX MNXR143097

8. Iron (Fe+2) transport out via proton antiport (periplasm) (FE2t3pp)
   Fe2+ [cytosol] + H+ [periplasm] => Fe2+ [periplasm] + H+ [cytosol]
   Genes: fieF [b3915]
   Rhea 29441, 29439; MetaNetX MNXR99506

9. Iron (II) transport via ABC system (periplasm) (FE2abcpp)
   ATP [cytosol] + Fe2+ [periplasm] + H2O [cytosol] => ADP [cytosol] + Fe2+ [cytosol] + H+ [cytosol] + Phosphate [cytosol]
   Genes: feoB [b3409]
   MetaNetX MNXR99504

10. Ferroxidase (FEROpp), EC 1.16.3.1
   4 Fe2+ + 4 H+ + O2 => 4 Iron (Fe3+) + 2 H2O  (periplasm)
   Genes: cueO [b0123] or bfr [b3336]
   Rhea 11437, 11149; KEGG R00078; MetaNetX MNXR99561

11. Iron (III) transport via ABC system (periplasm to cytoplasm) (FE3abcpp), EC 3.6.3.30
   ATP [cytosol] + Iron (Fe3+) [periplasm] + H2O [cytosol] => ADP [cytosol] + Iron (Fe3+) [cytosol] + H+ [cytosol] + Phosphate [cytosol]
   Rhea 12335, 12332; MetaNetX MNXR99525

12. Iron (II) transport in via proton symport (periplasm) (FE2t2pp)
   Fe2+ [periplasm] + H+ [periplasm] => Fe2+ [cytosol] + H+ [cytosol]
   Genes: mntH [b2392]
   Rhea 29579, 29582; MetaNetX MNXR99501

13. Iron (+2) transport in via permease (no H+) (FE2tpp)
   Fe2+ [periplasm] => Fe2+ [cytosol]
   Genes: zupT [b3040]
   Rhea 28488, 28487; MetaNetX MNXR99505

14. Ferroxamine (minus Fe3) secretion (to periplasm) (FEOXAMUtpp)
   Ferroxamine minus Fe(3) [cytosol] + H+ [periplasm] => Ferroxamine minus Fe(3) [periplasm] + H+ [cytosol]
   MetaNetX MNXR99555

15. Ferroxamine (minus Fe3) secretion (to extracellular) (FEOXAMUtex)
   Ferroxamine minus Fe(3) [periplasm] + H+ [periplasm] => Ferroxamine minus Fe(3) [extracellular space] + H+ [cytosol]
   MetaNetX MNXR99554

16. Ferroxamine Fe3-loading reaction (spontaneous) (FEOXAMexs)
   Iron (Fe3+) + Ferroxamine minus Fe(3) => Generic ferrioxamine-Fe-III  (extracellular space)
   Genes: none (spontaneous)
   MetaNetX MNXR143101

17. Ferroxamine reductase (FEOXAMR2)
   2 Generic ferrioxamine-Fe-III + Reduced FMN => 2 Fe2+ + 2 Ferroxamine minus Fe(3) + FMN + 2 H+  (cytosol)
   Genes: fhuF [b4367]
   MetaNetX MNXR143098

18. Ferroxamine reductase (FEOXAMR3)
   2 Generic ferrioxamine-Fe-III + Reduced riboflavin => 2 Fe2+ + 2 Ferroxamine minus Fe(3) + 2 H+ + Riboflavin  (cytosol)
   Genes: fhuF [b4367]
   MetaNetX MNXR143099

19. Fe-enterobactin transport via ABC system (periplasm) (FEENTERabcpp), EC 3.6.3.34
   ATP [cytosol] + Fe-enterobactin [periplasm] + H2O [cytosol] => ADP [cytosol] + Fe-enterobactin [cytosol] + H+ [cytosol] + Phosphate [cytosol]
   Genes: fepG [b0589] and fepB [b0592] and fepD [b0590] and fepC [b0588]
   MetaNetX MNXR99546

20. Fe-enterobactin reduction (Fe(III)-unloading) (FEENTERR1)
   FADH2 + 2 Fe-enterobactin => 2 Enterochelin + FAD + 2 Fe2+ + 2 H+  (cytosol)
   MetaNetX MNXR99543

21. Enterochelin Esterase (ENTERES), EC 3.1.1
   Enterochelin + 3 H2O => 3 2,3-dihydroxybenzoylserine + 3 H+  (cytosol)
   Genes: fes [b0585]
   Rhea 28021, 28019; MetaNetX MNXR97934

22. Fe-enterobactin reduction (Fe(III)-unloading) (FEENTERR3)
   2 Fe-enterobactin + Reduced riboflavin => 2 Enterochelin + 2 Fe2+ + 2 H+ + Riboflavin  (cytosol)
   MetaNetX MNXR99545

23. Fe-enterobactin reduction (Fe(III)-unloading) (FEENTERR2)
   2 Fe-enterobactin + Reduced FMN => 2 Enterochelin + 2 Fe2+ + FMN + 2 H+  (cytosol)
   MetaNetX MNXR99544

24. Enterochelin Esterase (Fe containing) (FEENTERES)
   Fe-enterobactin + H2O => 2-3-dihydroxybenzoylserine trimer-Fe-III  (cytosol)
   Genes: fes [b0585]

25. Fe(III)-(2,3-dihydroxybenzoylserine)3 reductase via NADPH (FE3DHBZS3R)
   2 2-3-dihydroxybenzoylserine trimer-Fe-III + NADPH => 2 2-3-dihydroxybenzoylserine trimer + 2 Fe2+ + 3 H+ + NADP+  (cytosol)
   Genes: nfeF [b3070]

26. Fe-enterobactin reduction via nadph (FEENTERR4)
   2 Fe-enterobactin + NADPH => 2 Enterochelin + 2 Fe2+ + H+ + NADP+  (cytosol)
   Genes: nfeF [b3070]

27. Ferrichrome transport via ABC system (periplasm) (FECRMabcpp), EC 3.6.3.34
   ATP [cytosol] + Ferrichrome [periplasm] + H2O [cytosol] => ADP [cytosol] + Ferrichrome [cytosol] + H+ [cytosol] + Phosphate [cytosol]
   Genes: fhuB [b0153] and fhuD [b0152] and fhuC [b0151]
   MetaNetX MNXR99535

28. Ferrichrome reductase (FECRMR1)
   FADH2 + 2 Ferrichrome => FAD + 2 Fe2+ + 2 Ferrichrome minus Fe(III) + 2 H+  (cytosol)
   MetaNetX MNXR99530

29. Ferrichrome (minus Fe) secretion (to periplasm) (FECRMUtpp)
   Ferrichrome minus Fe(III) [cytosol] + H+ [periplasm] => Ferrichrome minus Fe(III) [periplasm] + H+ [cytosol]
   MetaNetX MNXR99534

30. Ferrichrome (minus Fe) secretion (to extracellular) (FECRMUtex)
   Ferrichrome minus Fe(III) [periplasm] + H+ [periplasm] => Ferrichrome minus Fe(III) [extracellular space] + H+ [cytosol]
   MetaNetX MNXR99533

31. Ferrichrome Fe(III)-loading reaction (spontaneous) (FECRMexs)
   Iron (Fe3+) + Ferrichrome minus Fe(III) => Ferrichrome  (extracellular space)
   Genes: none (spontaneous)
   MetaNetX MNXR99536

32. Ferrichrome reductase (FECRMR2)
   2 Ferrichrome + Reduced FMN => 2 Fe2+ + 2 Ferrichrome minus Fe(III) + FMN + 2 H+  (cytosol)
   MetaNetX MNXR99531

33. Ferrichrome reductase (FECRMR3)
   2 Ferrichrome + Reduced riboflavin => 2 Fe2+ + 2 Ferrichrome minus Fe(III) + 2 H+ + Riboflavin  (cytosol)
   MetaNetX MNXR99532

34. Iron transport from ferric-dicitrate via ABC system (periplasm) (FE3DCITabcpp)
   ATP [cytosol] + Fe(III)dicitrate [periplasm] + H2O [cytosol] => ADP [cytosol] + 2 Citrate [cytosol] + Iron (Fe3+) [cytosol] + H+ [cytosol] + Phosphate [cytosol]
   Genes: fecE [b4287] and fecD [b4288] and fecC [b4289] and fecB [b4290]
   MetaNetX MNXR99508

35. FMNH2-dependent monooxygenase (ethanesulfonate) (FDMO3)
   Ethanesulfonate + Reduced FMN + O2 => Acetaldehyde + FMN + H2O + H+ + Sulfite  (cytosol)
   Genes: ssuD [b0935]
   Rhea 29730, 29727; MetaNetX MNXR99489

36. FMNH2-dependent monooxygenase (butanesulfonate) (FDMO4), EC 1.14.14.5
   Butanesulfonate + Reduced FMN + O2 => Butanal + FMN + H2O + H+ + Sulfite  (cytosol)
   Genes: ssuD [b0935]
   MetaNetX MNXR99491

37. Enterochelin transport (secretion periplasm) (FEENTERtex)
   Enterochelin [periplasm] + H+ [periplasm] => Enterochelin [extracellular space] + H+ [cytosol]
   Genes: tolC [b3035]
   MetaNetX MNXR99548

38. Enterobactin Fe(III) binding (spontaneous) (FEENTERexs)
   Enterochelin + Iron (Fe3+) => Fe-enterobactin  (extracellular space)
   Genes: none (spontaneous)
   MetaNetX MNXR99547

39. FMNH2-dependent monooxygenase (sulfoacetate) (FDMO6)
   Reduced FMN + O2 + Sulfoacetate => FMN + Glyoxylate + H2O + H+ + Sulfite  (cytosol)
   Genes: ssuD [b0935]
   Rhea 29312, 29311; MetaNetX MNXR99495

40. Cyanide sulfurtransferase (periplasmic) (CYANSTpp), EC 2.8.1.1
   Hydrogen cyanide + Thiosulfate => H+ + Sulfite + Thiocyanate  (periplasm)
   Genes: pspE [b1308]
   Rhea 16883, 16884; KEGG R01931; MetaNetX MNXR138187

41. Copper (Cu +1) ABC transporter (periplasm) (CU1abcpp), EC 3.6.3.54
   ATP [cytosol] + Cu+ [cytosol] + H2O [cytosol] => ADP [cytosol] + Cu+ [periplasm] + H+ [cytosol] + Phosphate [cytosol]
   Genes: copA [b0484]
   Rhea 25795, 25794; MetaNetX MNXR96949

42. Cuprous Oxidase (Cu+1) (CU1Opp), EC 1.16.3
   4 Cu+ + 4 H+ + O2 => 4 Copper + 2 H2O  (periplasm)
   Genes: cueO [b0123]
   Rhea 30086, 30085; MetaNetX MNXR96948

43. Copper transport in via permease (no H+) (CU2tpp)
   Copper [periplasm] => Copper [cytosol]
   Genes: zupT [b3040]
   Rhea 28705, 28706; MetaNetX MNXR96951

44. Copper (Cu+2) ABC transporter (periplasm) (CU2abcpp), EC 3.6.3.4
   ATP [cytosol] + Copper [cytosol] + H2O [cytosol] => ADP [cytosol] + Copper [periplasm] + H+ [cytosol] + Phosphate [cytosol]
   Genes: zntA [b3469]
   Rhea 10376, 10377; MetaNetX MNXR96950

45. Mercury (Hg+2) ABC transporter (periplasm) (HG2abcpp)
   ATP [cytosol] + H2O [cytosol] + Mercury charged 2 [cytosol] => ADP [cytosol] + H+ [cytosol] + Mercury charged 2 [periplasm] + Phosphate [cytosol]
   Genes: zntA [b3469]
   MetaNetX MNXR100623

46. NO transport (diffusion) (NOtpp)
   Nitric oxide [periplasm] <=> Nitric oxide [cytosol]
   Genes: none (spontaneous)
   MetaNetX MNXR101998

47. Nitrious oxide transport (diffusion) (N2Otpp)
   Nitrous oxide [periplasm] <=> Nitrous oxide [cytosol]
   Genes: none (spontaneous)
   MetaNetX MNXR101797

48. Aerobactin reductase (ARBTNR1)
   2 Aerobactin + FADH2 => 2 Aerobactin minus Fe3 + FAD + 2 Fe2+ + 2 H+  (cytosol)
   MetaNetX MNXR95924

49. Aerobactin secretion (to periplasm) (ARBTNtpp)
   Aerobactin minus Fe3 [cytosol] + H+ [periplasm] => Aerobactin minus Fe3 [periplasm] + H+ [cytosol]
   MetaNetX MNXR95931

50. Aerobactin reductase (ARBTNR2)
   2 Aerobactin + Reduced FMN => 2 Aerobactin minus Fe3 + 2 Fe2+ + FMN + 2 H+  (cytosol)
   MetaNetX MNXR95925

51. Aerobactin reductase (ARBTNR3)
   2 Aerobactin + Reduced riboflavin => 2 Aerobactin minus Fe3 + 2 Fe2+ + 2 H+ + Riboflavin  (cytosol)
   MetaNetX MNXR95926

52. Aerobactin Fe-loading reaction (spontaneous) (ARBTNexs)
   Aerobactin minus Fe3 + Iron (Fe3+) => Aerobactin  (extracellular space)
   Genes: none (spontaneous)
   MetaNetX MNXR95928

53. FMNH2-dependent monooxygenase (methanesulfonate) (FDMO2), EC 1.14.14.34, 1.14.14.5
   Reduced FMN + Methanesulfonate + O2 => Formaldehyde + FMN + H2O + H+ + Sulfite  (cytosol)
   Genes: ssuD [b0935]
   Rhea 29307, 29309; KEGG R10206; MetaNetX MNXR99487

54. Silver transport out via proton antiport (AGt3)
   Silver [cytosol] + H+ [extracellular space] => Silver [extracellular space] + H+ [cytosol]
   Genes: cusC [b0572] and cusB [b0574] and cusF [b0573] and cusA [b0575]
   MetaNetX MNXR95620

55. Coprogen(Fe(III)) reductase (CPGNR1)
   2 Coprogen + FADH2 => 2 Coprogen unloaded (no Fe(III)) + FAD + 2 Fe2+ + 2 H+  (cytosol)
   MetaNetX MNXR96868

56. Coprogen unloaded secretion (CPGNUtpp)
   Coprogen unloaded (no Fe(III)) [cytosol] + H+ [periplasm] => Coprogen unloaded (no Fe(III)) [periplasm] + H+ [cytosol]
   MetaNetX MNXR96872

57. Coprogen unloaded secretion (extracellular) (CPGNUtex)
   Coprogen unloaded (no Fe(III)) [periplasm] + H+ [periplasm] => Coprogen unloaded (no Fe(III)) [extracellular space] + H+ [cytosol]
   MetaNetX MNXR96871

58. Coprogen Fe-loading reaction (spontaneaous) (CPGNexs)
   Coprogen unloaded (no Fe(III)) + Iron (Fe3+) => Coprogen  (extracellular space)
   Genes: none (spontaneous)
   MetaNetX MNXR96874

59. Coprogen(Fe(III)) reductase (CPGNR2)
   2 Coprogen + Reduced FMN => 2 Coprogen unloaded (no Fe(III)) + 2 Fe2+ + FMN + 2 H+  (cytosol)
   MetaNetX MNXR96869

60. Coprogen(Fe(III)) reductase (CPGNR3)
   2 Coprogen + Reduced riboflavin => 2 Coprogen unloaded (no Fe(III)) + 2 Fe2+ + 2 H+ + Riboflavin  (cytosol)
   MetaNetX MNXR96870

61. Sodium proton antiporter (H:NA is 1.5) (periplasm) (NAt3_1p5pp)
   3 H+ [periplasm] + 2 Sodium [cytosol] => 3 H+ [cytosol] + 2 Sodium [periplasm]
   Genes: nhaB [b1186]
   Rhea 29249, 29250; MetaNetX MNXR101914

62. Sodium proton antiporter (H:NA is 2) (periplasm) (NAt3_2pp)
   2 H+ [periplasm] + Sodium [cytosol] => 2 H+ [cytosol] + Sodium [periplasm]
   Genes: nhaA [b0019]
   Rhea 29252, 29251; MetaNetX MNXR101915

63. Ammonia reversible transport (periplasm) (NH4tpp)
   Ammonium [periplasm] <=> Ammonium [cytosol]
   Genes: amtB [b0451] (can also be spontaneous)
   Rhea 28749, 28748; MetaNetX MNXR101950

64. Phosphate transport via ABC system (uptake, periplasm) (PIuabcpp), EC 3.6.3.27
   ATP [cytosol] + H2O [cytosol] + Phosphate [periplasm] => ADP [cytosol] + H+ [cytosol] + 2 Phosphate [cytosol]
   Genes: pstB [b3725] and pstC [b3727] and pstS [b3728] and pstA [b3726]
   Rhea 24441, 24442; MetaNetX MNXR102870

65. Tungstate transport via ABC system (periplasm) (TUNGSabcpp), EC 3.6.3.55
   ATP [cytosol] + H2O [cytosol] + Tungstate [periplasm] => ADP [cytosol] + H+ [cytosol] + Phosphate [cytosol] + Tungstate [cytosol]
   Genes: modB [b0764] and modC [b0765] and modA [b0763]
   Rhea 35030, 35028; MetaNetX MNXR104978

66. Molybdate transport via ABC system (periplasm) (MOBDabcpp), EC 3.6.3.29
   ATP [cytosol] + H2O [cytosol] + Molybdate [periplasm] => ADP [cytosol] + H+ [cytosol] + Molybdate [cytosol] + Phosphate [cytosol]
   Genes: (modB [b0764] and modC [b0765] and modA [b0763]) or (cysA [b2422] and cysW [b2423] and cysU [b2424] and sbp [b3917]) or (cysP [b2425] and cysA [b2422] and cysW [b2423] and cysU [b2424])
   Rhea 22020, 22023; MetaNetX MNXR101689

67. Magnesium (Mg+2) ABC transporter (ubtake, periplasm) (MG2uabcpp), EC 3.6.3.2
   ATP [cytosol] + H2O [cytosol] + Magnesium [periplasm] => ADP [cytosol] + H+ [cytosol] + Magnesium [cytosol] + Phosphate [cytosol]
   Genes: mgtA [b4242]
   Rhea 10261, 10262; MetaNetX MNXR101505

68. Magnesium (Mg+2) transport in/out via proton antiport (periplasm) (MG2t3_2pp)
   2 H+ [cytosol] + Magnesium [periplasm] <=> 2 H+ [periplasm] + Magnesium [cytosol]
   MetaNetX MNXR101508

69. SO2 transport via diffusion (periplasm) (SO2tpp)
   Sulfur dioxide [periplasm] <=> Sulfur dioxide [cytosol]
   Genes: none (spontaneous)
   MetaNetX MNXR104456

70. Mercury (Hg+2) transport out via proton antiport (periplasm) (HG2t3pp)
   H+ [periplasm] + Mercury charged 2 [cytosol] => H+ [cytosol] + Mercury charged 2 [periplasm]
   Genes: fieF [b3915]
   MetaNetX MNXR100624

71. Sodium transport out via proton antiport (cytoplasm to periplasm) (NAt3pp)
   H+ [periplasm] + Sodium [cytosol] => H+ [cytosol] + Sodium [periplasm]
   Genes: mdfA [b0842] or chaA [b1216]
   Rhea 29422, 29420; MetaNetX MNXR101803

72. Sulfate transport in via proton symport (periplasm to cytoplasm) (SO4t2pp)
   H+ [periplasm] + Sulfate [periplasm] => H+ [cytosol] + Sulfate [cytosol]
   Genes: cysZ [b2413]
   Rhea 28575, 28574; MetaNetX MNXR104466

73. Ferric-dicitrate transport via ABC system (periplasm) (FE3HOXabcpp)
   ATP [cytosol] + Fe(III)hydroxamate [periplasm] + H2O [cytosol] => ADP [cytosol] + Fe(III)hydroxamate [cytosol] + H+ [cytosol] + Phosphate [cytosol]
   Genes: fhuC [b0151] and fhuD [b0152] and fhuB [b0153]
   MetaNetX MNXR99519

74. Fe(III)hydroxamate reductase (FE3HOXR2)
   2 Fe(III)hydroxamate + Reduced FMN => 2 Fe2+ + 2 Fe(III)hydoxamate, unloaded + FMN + 2 H+  (cytosol)
   MetaNetX MNXR99515

75. Fe(III)hydroxamate unloaded secretion (FE3HOXUtex)
   Fe(III)hydoxamate, unloaded [cytosol] + H+ [periplasm] => Fe(III)hydoxamate, unloaded [periplasm] + H+ [cytosol]
   MetaNetX MNXR99517

76. Fe(III)hydroxamate unloaded secretion (extracellular) (FE3HOXUtpp)
   Fe(III)hydoxamate, unloaded [periplasm] + H+ [periplasm] => Fe(III)hydoxamate, unloaded [extracellular space] + H+ [cytosol]
   MetaNetX MNXR99518

77. Fe(III) hydroxamate Fe-loading reaction (spontaneaous) (FE3HOXexs)
   Iron (Fe3+) + Fe(III)hydoxamate, unloaded => Fe(III)hydroxamate  (extracellular space)
   Genes: none (spontaneous)
   MetaNetX MNXR99520

78. Fe(III)hydroxamate reductase (FE3HOXR3)
   2 Fe(III)hydroxamate + Reduced riboflavin => 2 Fe2+ + 2 Fe(III)hydoxamate, unloaded + 2 H+ + Riboflavin  (cytosol)
   MetaNetX MNXR99516

79. Fe(III)hydroxamate reductase (FE3HOXR1)
   FADH2 + 2 Fe(III)hydroxamate => FAD + 2 Fe2+ + 2 Fe(III)hydoxamate, unloaded + 2 H+  (cytosol)
   MetaNetX MNXR99514

80. Calcium / sodium antiporter (1:1) (CAt6pp)
   Calcium [cytosol] + Sodium [periplasm] <=> Calcium [periplasm] + Sodium [cytosol]
   Genes: yrbG [b3196]
   Rhea 29258, 29256; MetaNetX MNXR96460

81. Calcium (Ca+2) transport out via proton antiport (periplasm) (CA2t3pp)
   Calcium [cytosol] + H+ [periplasm] => Calcium [periplasm] + H+ [cytosol]
   Genes: chaA [b1216]
   MetaNetX MNXR96437

82. Magnesium (+2) transport in via diffusion (MG2tpp)
   Magnesium [periplasm] => Magnesium [cytosol]
   Genes: corA [b3816]
   Rhea 29827, 29828; MetaNetX MNXR101507

83. Chloride transport out via proton antiport (2:1) (periplasm) (CLt3_2pp)
   2 Chloride [periplasm] + H+ [cytosol] => 2 Chloride [cytosol] + H+ [periplasm]
   Genes: clcA [b0155]
   Rhea 29569, 29567; MetaNetX MNXR96796

84. 23dhbsz3 Fe III transport via ABC system periplasm (DHBSZ3FEabcpp)
   ATP [cytosol] + 2-3-dihydroxybenzoylserine trimer-Fe-III [periplasm] + H2O [cytosol] => ADP [cytosol] + 2-3-dihydroxybenzoylserine trimer-Fe-III [cytosol] + H+ [cytosol] + Phosphate [cytosol]
   Genes: fepC [b0588] and fepG [b0589] and fepD [b0590] and fepB [b0592]
   MetaNetX MNXR97371

85. Dicitrate Fe(III) binding (spontaneous) (FE3DCITexs)
   2 Citrate + Iron (Fe3+) => Fe(III)dicitrate  (extracellular space)
   Genes: none (spontaneous)

86. Selenatenate transport via ABC system (periplasm) (SELabcpp)
   ATP [cytosol] + H2O [cytosol] + Selenate [periplasm] => ADP [cytosol] + H+ [cytosol] + Phosphate [cytosol] + Selenate [cytosol]
   Genes: (cysW [b2423] and cysA [b2422] and cysP [b2425] and cysU [b2424]) or (cysW [b2423] and cysA [b2422] and sbp [b3917] and cysU [b2424])

87. Selenate reductase (SELR)
   Menaquinol 8 + Selenate => H2O + Menaquinone 8 + Selenite  (cytosol)
   Genes: ynfG [b1589] and ynfH [b1590] and ynfF [b1588] and ynfE [b1587]
   Rhea 34939, 34940; MetaNetX MNXR104323

88. Selenate glutathione reductase (SELGTHR)
   4 Reduced glutathione + 2 H+ + Selenite => Selenodiglutathione + Oxidized glutathione + 3 H2O  (cytosol)
   Rhea 34906, 34903; KEGG R09367; MetaNetX MNXR104318

89. Selenate glutathione reductase II (SELGTHR2)
   Selenodiglutathione + H+ + NADPH => Glutathiolselenolate + Reduced glutathione + NADP+  (cytosol)
   MetaNetX MNXR104319

90. Selenate glutathione reductase III (SELGTHR3)
   Glutathiolselenolate + NADPH => Reduced glutathione + NADP+ + Selenide  (cytosol)
   MetaNetX MNXR104320

91. Arsenate reductase (ASR), EC 1.20.4.1
   Arsenate + 2 Reduced glutathione => Arsenite + Oxidized glutathione + H2O  (cytosol)
   Genes: grxB [b1064] and arsC [b3503]
   MetaNetX MNXR96113

92. Phosphate reversible transport via symport (periplasm) (PIt2rpp)
   H+ [periplasm] + Phosphate [periplasm] => H+ [cytosol] + Phosphate [cytosol]
   Genes: pitA [b3493] or pitB [b2987]
   Rhea 29939, 29941; MetaNetX MNXR102872

93. Chloride ion transport in via diffusion (periplasm) (CLtipp)
   Chloride [periplasm] => Chloride [cytosol]
   Genes: clcB [b1592]

94. Phosphate export via facillated diffusion (periplasm) (PItpp)
   Phosphate [cytosol] => Phosphate [periplasm]
   Genes: yjbB [b4020]

95. Ferric-dicitrate reductase via nadph (FE3DCITR5)
   2 Fe(III)dicitrate + NADPH => 4 Citrate + 2 Fe2+ + H+ + NADP+  (cytosol)
   Genes: nfeF [b3070]

96. Aminoalkylphosphonate N-acetyltransferase (AMPNTAT)
   Acetyl-CoA + Aminomethylphosphonate => 2-N-acetamidomethylphosphonate + CoA  (cytosol)
   Genes: phnO [b4093]

97. Selenite ABC transporter (periplasm) (SLNTabcpp)
   ATP [cytosol] + H2O [cytosol] + Selenite [periplasm] => ADP [cytosol] + H+ [cytosol] + Phosphate [cytosol] + Selenite [cytosol]
   Genes: (cysW [b2423] and cysA [b2422] and cysP [b2425] and cysU [b2424]) or (cysW [b2423] and cysA [b2422] and sbp [b3917] and cysU [b2424])

98. Potassium transport in via proton symport (periplasm) (Kt2pp)
   H+ [periplasm] + Potassium [periplasm] => H+ [cytosol] + Potassium [cytosol]
   Genes: (trkH [b3849] and sapD [b1291] and trkA [b3290]) or kch [b1250] or (sapD [b1291] and trkG [b1363] and trkA [b3290]) or kup [b3747]
   Rhea 28490, 28493; MetaNetX MNXR100951

99. Potassium transport out via proton antiport (periplasm) (Kt3pp)
   H+ [periplasm] + Potassium [cytosol] => H+ [cytosol] + Potassium [periplasm]
   Genes: kefB [b3350] or kefC [b0047] or chaA [b1216] or mdfA [b0842]
   Rhea 29470, 29467; MetaNetX MNXR100939

100. Potassium ABC transporter (periplasm) (Kabcpp), EC 3.6.3.10, 3.6.3.12
   ATP [cytosol] + H2O [cytosol] + Potassium [periplasm] => ADP [cytosol] + H+ [cytosol] + Potassium [cytosol] + Phosphate [cytosol]
   Genes: (kdpA [b0698] and kdpB [b0697] and kdpC [b0696]) or (kdpA [b0698] and kdpC [b0696] and kdpB [b0697] and kdpF [b4513])
   Rhea 16777, 16778; MetaNetX MNXR100657

101. Cadmium (Cd+2) transport out via proton antiport (periplasm) (CD2t3pp)
   Cadmium [cytosol] + H+ [periplasm] => Cadmium [periplasm] + H+ [cytosol]
   Genes: fieF [b3915] or zitB [b0752]
   Rhea 28740, 28741; MetaNetX MNXR96497

102. Cadmium (+2) transport in via permease (no H+) (CD2tpp)
   Cadmium [periplasm] => Cadmium [cytosol]
   Genes: zupT [b3040]
   Rhea 28709, 28708; MetaNetX MNXR96499

103. Cadmium (Cd+2) ABC transporter (periplasm) (CD2abcpp), EC 3.6.3.46, 3.6.3.3
   ATP [cytosol] + Cadmium [cytosol] + H2O [cytosol] => ADP [cytosol] + Cadmium [periplasm] + H+ [cytosol] + Phosphate [cytosol]
   Genes: zntA [b3469]
   Rhea 12134, 12135; MetaNetX MNXR96495

104. Zinc (Zn+2) transport via ABC system (periplasm) (ZNabcpp), EC 3.6.3.5
   ATP [cytosol] + H2O [cytosol] + Zinc [periplasm] => ADP [cytosol] + H+ [cytosol] + Phosphate [cytosol] + Zinc [cytosol]
   Genes: znuB [b1859] and znuC [b1858] and znuA [b1857]
   Rhea 29796, 29798; MetaNetX MNXR105281

105. Zinc (Zn+2) ABC transporter, efflux (periplasm) (ZN2abcpp), EC 3.6.3.5
   ATP [cytosol] + H2O [cytosol] + Zinc [cytosol] => ADP [cytosol] + H+ [cytosol] + Phosphate [cytosol] + Zinc [periplasm]
   Genes: zntA [b3469]
   Rhea 20622, 20624; MetaNetX MNXR105277

106. Zinc transport in via permease (no H+) (ZN2tpp)
   Zinc [periplasm] => Zinc [cytosol]
   Genes: zupT [b3040]
   Rhea 29353, 29351; MetaNetX MNXR105280

107. Zinc (Zn+2) transport out via proton antiport (periplasm) (ZN2t3pp)
   H+ [periplasm] + Zinc [cytosol] => H+ [cytosol] + Zinc [periplasm]
   Genes: fieF [b3915] or zitB [b0752]
   Rhea 28842, 28840; MetaNetX MNXR105278

108. Nitrite transport in via proton symport, reversible (periplasm) (NO2t2rpp)
   H+ [periplasm] + Nitrite [periplasm] <=> H+ [cytosol] + Nitrite [cytosol]
   Genes: narK [b1223] or nirC [b3367]
   MetaNetX MNXR101984

109. Nitrate transport in via nitrite antiport (periplasm) (NO3t7pp)
   Nitrite [cytosol] + Nitrate [periplasm] => Nitrite [periplasm] + Nitrate [cytosol]
   Genes: narK [b1223] or narU [b1469]
   Rhea 28746, 28743; MetaNetX MNXR101995

110. Nickel transport via ABC system (uptake, periplasm) (NI2uabcpp), EC 3.6.3.24
   ATP [cytosol] + H2O [cytosol] + Nickel [periplasm] => ADP [cytosol] + H+ [cytosol] + Nickel [cytosol] + Phosphate [cytosol]
   Genes: (nikE [b3480] and nikA [b3476] and nikD [b3479] and nikB [b3477] and nikC [b3478]) or mgtA [b4242]
   Rhea 15557, 15558; MetaNetX MNXR101959

111. Nickle (Ni+2) ABC transporter (periplasm) (NI2abcpp), EC 3.6.3.24
   ATP [cytosol] + H2O [cytosol] + Nickel [cytosol] => ADP [cytosol] + H+ [cytosol] + Nickel [periplasm] + Phosphate [cytosol]
   Genes: zntA [b3469]
   Rhea 15560, 15559; MetaNetX MNXR101955

112. Nickel (+2) transport in via permease (no H+) (NI2tpp)
   Nickel [periplasm] => Nickel [cytosol]
   Genes: corA [b3816]
   Rhea 29833, 29831; MetaNetX MNXR101958

113. Nickle (Ni+2) transport out via proton antiport (periplasm) (NI2t3pp)
   H+ [periplasm] + Nickel [cytosol] => H+ [cytosol] + Nickel [periplasm]
   Genes: fieF [b3915] or zitB [b0752]
   MetaNetX MNXR101956

114. Cobalt (Co+2) ABC transporter (periplasm) (COBALT2abcpp)
   ATP [cytosol] + Co2+ [cytosol] + H2O [cytosol] => ADP [cytosol] + Co2+ [periplasm] + H+ [cytosol] + Phosphate [cytosol]
   Genes: zntA [b3469]
   Rhea 32782, 32779; MetaNetX MNXR96819

115. Cobalt transport in via permease (no H+) (COBALT2tpp)
   Co2+ [periplasm] => Co2+ [cytosol]
   Genes: zupT [b3040] or corA [b3816]
   Rhea 28579, 28580; MetaNetX MNXR96821

116. Cobalt (Co+2) transport out via proton antiport (periplasm) (COBALT2t3pp)
   Co2+ [cytosol] + H+ [periplasm] => Co2+ [periplasm] + H+ [cytosol]
   Genes: zitB [b0752] or fieF [b3915]
   MetaNetX MNXR96820

117. Manganese transport in via permease (no H+) (MN2tpp)
   Manganese [periplasm] => Manganese [cytosol]
   Genes: zupT [b3040]
   Rhea 28702, 28699; MetaNetX MNXR101670

118. Manganese (Mn+2) transport out via proton antiport (periplasm) (MN2t3pp)
   H+ [periplasm] + Manganese [cytosol] => H+ [cytosol] + Manganese [periplasm]
   Genes: fieF [b3915] or zitB [b0752]
   MetaNetX MNXR101669

Genes: cysW, cysU, cysA, cysP, modB, modC, modA, sbp, trkH, sapD, trkA, kch, trkG, kup, ssuD, fhuD, fhuB, fhuC, fepG, fepB, fepD, fepC, fecE, fecD, fecC, fecB, feoB, fes, tolC, pspE, copA, zntA, cueO, bfr, fhuF, cusC, cusB, cusF, cusA, fieF, zitB, znuB, znuC, znuA, mntH, kdpA, kdpB, kdpC, kdpF, nhaB, nhaA, amtB, narK, nirC, narU, pstB, pstC, pstS, pstA, nikE, nikA, nikD, nikB, nikC, mgtA, grxB, arsC, kefB, kefC, chaA, mdfA, cysZ, zupT, corA, yrbG, clcA, ynfG, ynfH, ynfF, ynfE, nfeF, pitA, pitB, clcB, yjbB, phnO